Organism: Homo sapiens
Source: CellTypist, cell subtype

Members (7):
- CADPS2, DUSP26, IGKC, JCHAIN, MAG, MZB1, XBP1

Category: Plasma cells